Reaction: NH4(+) + 2,3-Ene acid = alpha-Amino acid
Not balanced or not checked.

The same reaction in each source database:
- ModelSEED: alpha-Amino acid = NH3 + 2,3-Ene acid

Names: R06132; serine-sulfate ammonia-lyase; tyrosine ammonia-lyase; phenylalanine ammonia-lyase; phenylalanine/tyrosine ammonia-lyase; histidine ammonia-lyase; beta-alanyl-CoA ammonia-lyase; ethanolamine ammonia-lyase; glucosaminate ammonia-lyase
EC numbers: 4.3.1.10 (serine-sulfate ammonia-lyase); 4.3.1.23 (tyrosine ammonia-lyase); 4.3.1.24 (phenylalanine ammonia-lyase); 4.3.1.25 (phenylalanine/tyrosine ammonia-lyase); 4.3.1.3 (histidine ammonia-lyase); 4.3.1.6 (beta-alanyl-CoA ammonia-lyase); 4.3.1.7 (ethanolamine ammonia-lyase); 4.3.1.9 (glucosaminate ammonia-lyase)
Source identifiers: ModelSEED rxn04138
MetaNetX MNXR149439
